Organism: Rhodospirillum centenum (strain ATCC 51521 / SW)

Member: Phosphatidylglycerol--prolipoprotein diacylglyceryl transferase, gene lgt (RC1_1902), UniProt B6ITJ7, EC 2.5.1.145
  L-cysteinyl-[prolipoprotein] + a 1,2-diacyl-sn-glycero-3-phospho-(1'-sn-glycerol) = an S-1,2-diacyl-sn-glyceryl-L-cysteinyl-[prolipoprotein] + sn-glycerol 1-phosphate + H(+) [RHEA:56712]
  Location: Cell inner membrane; Multi-pass membrane protein
  Evidence for the pathway: by sequence model

Pathway: lipoprotein biosynthesis (diacylglyceryl transfer) (protein modification) in Rhodospirillum centenum (strain ATCC 51521 / SW).
